A KEGG ortholog group

Pathways:
  Virion - Lassa virus and SFTS virus (map03273)

Functional classification:
  KEGG Orthology (KO) > Brite Hierarchies > Viral protein families > Viral proteins
  KEGG Orthology (KO) > Brite Hierarchies > Viral protein families > Viral fusion proteins
  Viral proteins > -ssRNA viruses > Hantaviridae
  Viral fusion proteins > Class II fusion proteins > Hantaviridae
  Virus entry [br03220.html] > Viral entry protein - human receptor protein interactions

Name of this ortholog: Orthohantavirus envelopment polyprotein
KEGG ortholog K24571
Symbol: GP

References:
  Schmaljohn CS et al. Hantaan virus M RNA: coding strategy, nucleotide sequence, and gene order. Virology 157:31-9 (1987) PMID:3103329
  Ogino M et al. Cell fusion activities of Hantaan virus envelope glycoproteins. J Virol 78:10776-82 (2004) doi:10.1128/JVI.78.19.10776-10782.2004
